terameprocol
Mus musculus, Comparative Toxicogenomics Database, MeSH C076852

Interactions in context:
- terameprocol inhibits the reaction [Lipopolysaccharides promotes the reaction [RELA protein binds to CCL2 promoter]] (PMID 21138578)
- terameprocol inhibits the reaction [Lipopolysaccharides results in increased expression of CCL2 mRNA] (PMID 19133137, 21138578)
- terameprocol inhibits the reaction [Lipopolysaccharides results in increased expression of CCL2 protein] (PMID 19133137, 21138578)
- terameprocol affects the reaction [Lipopolysaccharides results in increased expression of CCL3 protein] (PMID 19133137)
- terameprocol inhibits the reaction [Lipopolysaccharides promotes the reaction [RELA protein binds to CCL5 promoter]] (PMID 21138578)
- terameprocol promotes the reaction [Lipopolysaccharides results in increased expression of CSF1 protein] (PMID 19133137)
- terameprocol inhibits the reaction [Lipopolysaccharides results in increased expression of CSF2 protein] (PMID 19133137)
- terameprocol inhibits the reaction [Lipopolysaccharides results in increased expression of CSF3 protein] (PMID 19133137)
- terameprocol affects the reaction [Lipopolysaccharides results in increased expression of IL12B protein] (PMID 19133137)
- terameprocol affects the reaction [Lipopolysaccharides results in increased expression of IL1A protein] (PMID 19133137)
- terameprocol affects the reaction [Lipopolysaccharides results in increased expression of IL6 protein] (PMID 19133137)
- terameprocol affects the reaction [Lipopolysaccharides results in increased expression of PTGS2 protein] (PMID 19133137)
- terameprocol inhibits the reaction [Lipopolysaccharides results in increased expression of PTGS2 mRNA] (PMID 19133137)
- terameprocol inhibits the reaction [Lipopolysaccharides promotes the reaction [RELA protein binds to TNF promoter]] (PMID 21138578)
- terameprocol inhibits the reaction [Lipopolysaccharides results in increased expression of TIMP1 protein] (PMID 19133137)
- terameprocol inhibits the reaction [Lipopolysaccharides results in increased expression of TNF mRNA] (PMID 19133137, 21138578)
- terameprocol inhibits the reaction [Lipopolysaccharides results in increased expression of TNF protein] (PMID 19133137, 21138578)
- terameprocol inhibits the reaction [Lipopolysaccharides results in increased expression of TNFRSF1B protein] (PMID 19133137)
